Organism: Staphylococcus aureus

Member: Thymidylate synthase, gene thyA, UniProt P0A0M5, EC 2.1.1.45
  dUMP + (6R)-5,10-methylene-5,6,7,8-tetrahydrofolate = 7,8-dihydrofolate + dTMP [RHEA:12104]
  Location: Cytoplasm
  Evidence for the pathway: by sequence model

Pathway: dTTP biosynthesis (pyrimidine metabolism) in Staphylococcus aureus.
